Caption: Heme biosynthetic pathway
Paper: Erythropoietic Protoporphyria and X-Linked Protoporphyria: Pathophysiology, Genetics, Clinical Manifestations, and Management. Manisha Balwani. Mol Genet Metab. ;128(3):298-303. PMC6656624, F1
Pathway figure: Heme biosynthetic pathway
